Rev1 (MGI:MGI:1929074)
Organism: Mus musculus
Type: Gene Ontology causal activity model

Annotated activities:
- Rev1 has deoxycytidyl transferase activity [direct assay: PMID 11711549]
- Rev1 acts causally upstream of or within error-prone translesion synthesis [direct assay: PMID 11711549]